Organism: Homo sapiens
Source: miRTarBase
Content: experimentally tested microRNA to target interactions; genes are those of the organism named

Weak evidence from HITS-CLIP, PMID 19536157 (1):
MAP3K9

Weak evidence from HITS-CLIP, PMID 23313552 (69):
- ACBD7 (acyl-CoA binding domain containing 7)
- ADAT1 (adenosine deaminase tRNA specific 1)
- AKNA (AT-hook transcription factor)
- ALG10B (ALG10 alpha-1,2-glucosyltransferase B)
- AP1S3 (adaptor related protein complex 1 subunit sigma 3)
- APAF1 (apoptotic peptidase activating factor 1)
- APOL6 (apolipoprotein L6)
- AS3MT (arsenite methyltransferase)
- ATP6V0D2 (ATPase H+ transporting V0 subunit d2)
- BPNT1 (3'(2'), 5'-bisphosphate nucleotidase 1)
- BRIX1 (biogenesis of ribosomes BRX1)
- C6orf141 (chromosome 6 open reading frame 141)
- CCDC120 (coiled-coil domain containing 120)
- CDC73 (cell division cycle 73)
- CENPM (centromere protein M)
- DHODH (dihydroorotate dehydrogenase (quinone))
- E2F2 (E2F transcription factor 2)
- ERN1 (endoplasmic reticulum to nucleus signaling 1)
- EXOSC2 (exosome component 2)
- GABPB1 (GA binding protein transcription factor subunit beta 1)
- GNAS (GNAS complex locus)
- GSTCD (glutathione S-transferase C-terminal domain containing)
- GTPBP10 (GTP binding protein 10)
- HJURP (Holliday junction recognition protein)
- IKBKG (inhibitor of nuclear factor kappa B kinase regulatory subunit gamma)
- KIAA1328 (KIAA1328)
- MICA (MHC class I polypeptide-related sequence A)
- MICOS10 (mitochondrial contact site and cristae organizing system subunit 10)
- MRI1 (methylthioribose-1-phosphate isomerase 1)
- MRNIP (MRN complex interacting protein)
- MRPS30 (mitochondrial ribosomal protein S30)
- MXRA7 (matrix remodeling associated 7)
- NEK9 (NIMA related kinase 9)
- NOTO (notochord homeobox)
- NPR1 (natriuretic peptide receptor 1)
- OR51E2 (olfactory receptor family 51 subfamily E member 2)
- PACS2 (phosphofurin acidic cluster sorting protein 2)
- PAK1IP1 (PAK1 interacting protein 1)
- PARP2 (poly(ADP-ribose) polymerase 2)
- PDP2 (pyruvate dehydrogenase phosphatase catalytic subunit 2)
- PLA2G4A (phospholipase A2 group IVA)
- PLCXD1 (phosphatidylinositol specific phospholipase C X domain containing 1)
- PLEKHG2 (pleckstrin homology and RhoGEF domain containing G2)
- POLR1E (RNA polymerase I subunit E)
- POPDC1 (popeye domain cAMP effector 1)
- PSMC4 (proteasome 26S subunit, ATPase 4)
- QDPR (quinoid dihydropteridine reductase)
- RAB13 (RAB13, member RAS oncogene family)
- RAD51 (RAD51 recombinase)
- RGS9BP (regulator of G protein signaling 9 binding protein)
- RNASEH2B (ribonuclease H2 subunit B)
- RPF2 (ribosome production factor 2 homolog)
- SCARF1 (scavenger receptor class F member 1)
- SEPHS1 (selenophosphate synthetase 1)
- SLC15A1 (solute carrier family 15 member 1)
- SLC24A4 (solute carrier family 24 member 4)
- SLC35D2 (solute carrier family 35 member D2)
- SLC36A2 (solute carrier family 36 member 2)
- SPAST (spastin)
- SRD5A1 (steroid 5 alpha-reductase 1)
- STEEP1 (STING1 ER exit protein 1)
- TCF23 (transcription factor 23)
- TMCO1 (transmembrane and coiled-coil domains 1)
- TPM3 (tropomyosin 3)
- TXNDC16 (thioredoxin domain containing 16)
- UMPS (uridine monophosphate synthetase)
- ZNF589 (zinc finger protein 589)
- ZNF99 (zinc finger protein 99)
- ZSWIM1 (zinc finger SWIM-type containing 1)

Weak evidence from HITS-CLIP, PMID 23706177 (13):
GTF3C6, ZNF383, TSLIG1, DTX3L, ZNF738, SNRPD1, CASP8, PAQR7, ABHD15, PSD4, SCAI, EMILIN2, HASPIN

Weak evidence from HITS-CLIP, PMID 23824327 (33):
ZNF669, IPCEF1, FUT2, PTDSS2, CBX5, THAP1, ZNF681, WDR73, BROX, LY6G5B, ZNF639, ZNF260, TRPM7, BAZ2B, ABCF1, TVP23C, GRSF1, NDUFA7, GATA6, SHOX, NMUR1, ANP32E, EMC2, PATJ, TMEM59,
MAK, RABAC1, BLOC1S3, SNAPC3, PER2, STX7, POLR1G, SLC30A6

Weak evidence from HITS-CLIP, PMID 27418678 (4):
MARVELD2, LPP, SLC25A53, STX4

Weak evidence from PAR-CLIP, PMID 20371350 (3):
VAV3 KDM6B TFIP11

Weak evidence from PAR-CLIP, PMID 21572407 (1):
- MTHFD2 (methylenetetrahydrofolate dehydrogenase (NADP+ dependent) 2, methenyltetrahydrofolate cyclohydrolase)

Weak evidence from PAR-CLIP, PMID 23446348 (3):
NCAPG2 PPP1R15B VPS26C

Weak evidence from PAR-CLIP, PMID 23592263 (9):
- ENTPD7 (ectonucleoside triphosphate diphosphohydrolase 7)
- JOSD1 (Josephin domain containing 1)
- OSBPL2 (oxysterol binding protein like 2)
- SESN2 (sestrin 2)
- TASOR (transcription activation suppressor)
- TEX261 (testis expressed 261)
- TMEM170B (transmembrane protein 170B)
- ZBTB34 (zinc finger and BTB domain containing 34)
- ZNF28 (zinc finger protein 28)

Weak evidence from PAR-CLIP, PMID 24398324 (1):
- PLCG2 (phospholipase C gamma 2)

Weak evidence from PAR-CLIP, PMID 26701625 (6):
LNX2, ADGRB2, SRSF2, FBXW8, SETD1B, MYO18A

Weak evidence from PAR-CLIP, PMID 27292025 (26):
- ATM (ATM serine/threonine kinase)
- BCKDK (branched chain keto acid dehydrogenase kinase)
- BTLA (B and T lymphocyte associated)
- CPM (carboxypeptidase M)
- DSN1 (DSN1 component of MIS12 kinetochore complex)
- DYNC1LI2 (dynein cytoplasmic 1 light intermediate chain 2)
- F2 (coagulation factor II, thrombin)
- FDXACB1 (ferredoxin-fold anticodon binding domain containing 1)
- KNL1 (kinetochore scaffold 1)
- LDLR (low density lipoprotein receptor)
- LETM1 (leucine zipper and EF-hand containing transmembrane protein 1)
- MED7 (mediator complex subunit 7)
- NDRG3 (NDRG family member 3)
- NT5DC3 (5'-nucleotidase domain containing 3)
- PTGR2 (prostaglandin reductase 2)
- RASA4 (RAS p21 protein activator 4)
- RPH3AL (rabphilin 3A like (without C2 domains))
- RTL8C (retrotransposon Gag like 8C)
- SH3RF2 (SH3 domain containing ring finger 2)
- SHMT1 (serine hydroxymethyltransferase 1)
- SLC41A2 (solute carrier family 41 member 2)
- TBC1D15 (TBC1 domain family member 15)
- TIPIN (TIMELESS interacting protein)
- TMEM170A (transmembrane protein 170A)
- TMPRSS4 (transmembrane serine protease 4)
- ZNF207 (zinc finger protein 207)

microRNA: hsa-miR-6771-5p
